Pathway figure: Telomeres and Cancer
Paper: Telomeres and Cancer. Hueng-Chuen Fan, et al. Life (Basel). 2021 Dec;11(12):1405. PMC8704776, F2
Automatic matches of the figure's words to Homo sapiens gene names (unchecked): TPP1, NOP10, NHP2, SRSF11, CTC1
Automatic matches of the figure's words to Mus musculus gene names (unchecked): Tpp1, Nop10, Nhp2, Srsf11, Ctc1

Caption: Interaction of the shelterin complex, CST complex and telomerase to maintain telomere length. (A) The shelterin complex is essential for telomere protection and for regulating telomere elongation. TIN2, RAP1, and TRF1/2 subunits of the shelterin complex associate with telomeric dsDNA, while POT1 and TPP1 bind telomeric ssDNA and are responsible for recruiting telomerase to the telomeres. The shelterin complex also stimulates extension of the G-overhang by telomerase. (B) The CST complex prevents telomerase from engaging the G-overhang and facilitates the C-strand fill-in. The CST complex has three components—conserved telomere protection component 1 (CTC1), suppressor of cdc thirteen 1 (STN1) and telomeric pathway with STN1 (TEN1)—which are thought to function in part in telomere lagging-strand synthesis. The human telomerase consists of the hTERT, the TERC, and accessory proteins. The hTERT can wrap the chromosome to add single-stranded telomere repeats. The TERC contains the template for telomere replication. When an ongoing extension of a stranded DNA is finished, telomerase activity is terminated at the ssDNA overhang by the CST complex, which also activates the C-strand fill-in: the CST complex recruits DNA polymerase alpha (Polα) for lagging strand synthesis of the telomeric C-strand to convert the newly synthesized G-overhang into double-stranded DNA.
